# C1b-C1b:C1b+*-*+O2b:C2b-C2b
KEGG reaction class RC02839 (atom-type changes at the reaction centre, the different atoms and the matched atoms)

[Substrate-product pairs]
  trans,trans-Farnesyl diphosphate / Squalene
  2-cis,6-trans-Farnesyl diphosphate / trans,polycis-Polyprenyl diphosphate
  trans,trans-Farnesyl diphosphate / ditrans,polycis-Polyprenyl diphosphate
  Geranylgeranyl diphosphate / tritrans,heptacis-Undecaprenyl diphosphate
  Geranylgeranyl diphosphate / Lycopaoctaene

[Reactions]
  2 trans,trans-Farnesyl diphosphate + NADPH + H+ <=> Squalene + 2 Diphosphate + NADP+ (R06223)
  2-cis,6-trans-Farnesyl diphosphate + n Isopentenyl diphosphate <=> n Diphosphate + trans,polycis-Polyprenyl diphosphate (R09731)
  trans,trans-Farnesyl diphosphate + n Isopentenyl diphosphate <=> ditrans,polycis-Polyprenyl diphosphate + n Diphosphate (R05556)
  Geranylgeranyl diphosphate + 7 Isopentenyl diphosphate <=> 7 Diphosphate + tritrans,heptacis-Undecaprenyl diphosphate (R09730)
  2 Geranylgeranyl diphosphate + NADPH + H+ <=> Lycopaoctaene + 2 Diphosphate + NADP+ (R12281)

[Pathways]
  Peptidoglycan biosynthesis (rn00550)
  Terpenoid backbone biosynthesis (rn00900)
  Metabolic pathways (rn01100)
  Biosynthesis of secondary metabolites (rn01110)

[Orthologs]
  farnesyl-diphosphate farnesyltransferase [EC:2.5.1.21] (K00801)
  undecaprenyl diphosphate synthase [EC:2.5.1.31] (K00806)
  ditrans,polycis-polyprenyl diphosphate synthase [EC:2.5.1.87] (K11778)
  tritrans,polycis-undecaprenyl-diphosphate synthase [geranylgeranyl-diphosphate specific] [EC:2.5.1.89] (K15888)
  dehydrodolichyl diphosphate syntase complex subunit NUS1 [EC:2.5.1.87] (K19177)
  trans,polycis-polyprenyl diphosphate synthase [EC:2.5.1.88] (K21273)
  lycopaoctaene synthase [EC:2.5.1.148] (K23152)
